D-glucurono-3,6-lactone + H2O = D-glucuronate + H(+)
Rhea reaction RHEA:30767

Left side:
- D-glucurono-3,6-lactone [D-glucurono-6,3-lactone]: CHEBI:18268; formula C6H8O6, charge 0; SMILES O=C[C@H](O)[C@H]1OC(=O)[C@@H](O)[C@H]1O
- H2O [water]: CHEBI:15377; formula H2O, charge 0; SMILES O
Right side:
- D-glucuronate [D-glucopyranuronate]: CHEBI:58720; formula C6H9O7, charge -1; SMILES O=C([O-])[C@H]1OC(O)[C@H](O)[C@@H](O)[C@@H]1O
- H(+) [hydron]: CHEBI:15378; formula H, charge 1; SMILES [H+]
Reaction SMILES (left to right): [H][C@]1([C@@H](O)C=O)OC(=O)[C@@H](O)[C@H]1O.[H]O[H]>>O=C([O-])[C@H]1OC(O)[C@H](O)[C@@H](O)[C@@H]1O.[H+]
Status: approved, chemically balanced.
Cross-references: KEGG R01483
